Carboxylation: reactions of human microbiome metabolites

Source: MiMeDB, the Microbial Metabolites Database

Reactions (main precursor => main product):
Meso-2,6-Diaminoheptanedioate => L-Lysine; enzyme: Diaminopimelate decarboxylase; found in 1 microbe, among them Escherichia coli; source PathBank
L-Lysine => Cadaverine; enzyme: Constitutive lysine decarboxylase; found in 1 microbe, among them Escherichia coli; source PathBank
L-Lysine => Cadaverine; enzyme: Inducible lysine decarboxylase; found in 1 microbe, among them Escherichia coli; source PathBank
L-Arginine => Agmatine; enzyme: Biodegradative arginine decarboxylase; found in 1 microbe, among them Escherichia coli; source PathBank
Ornithine => Putrescine; enzyme: Inducible ornithine decarboxylase; found in 1 microbe, among them Escherichia coli; source PathBank
3-Keto-L-gulonate 6-phosphate => L-Xylulose 5-phosphate; enzyme: 3-keto-L-gulonate-6-phosphate decarboxylase SgbH; found in 1 microbe, among them Escherichia coli; source PathBank
3-Keto-L-gulonate 6-phosphate => L-Xylulose 5-phosphate; enzyme: 3-keto-L-gulonate-6-phosphate decarboxylase UlaD; found in 1 microbe, among them Escherichia coli; source PathBank
Hydrogen carbonate => Malonyl-CoA; enzyme: Acetyl-coenzyme A carboxylase carboxyl transferase subunit beta; found in 1 microbe, among them Escherichia coli; source PathBank
Hydrogen Ion => Carbon dioxide; enzyme: Phosphatidylserine decarboxylase proenzyme; found in 1 microbe, among them Escherichia coli; source PathBank
PS(14:0/16:0) => PE(14:0/16:0); enzyme: Phosphatidylserine decarboxylase proenzyme; found in 1 microbe, among them Escherichia coli; source PathBank
Hydrogen carbonate => Oxalacetic acid; enzyme: Acetyl-CoA carboxylase; found in 1 microbe; source PathBank
L-Aspartic acid => beta-Alanine; enzyme: Aspartate 1-decarboxylase; found in 1 microbe, among them Escherichia coli; source PathBank
Uroporphyrinogen III => Coproporphyrinogen III; enzyme: Uroporphyrinogen decarboxylase; found in 1 microbe, among them Escherichia coli; source PathBank
Uroporphyrinogen I => Coproporphyrinogen I; enzyme: Uroporphyrinogen decarboxylase; found in 1 microbe, among them Escherichia coli; source PathBank
Methylmalonyl-CoA => Propionyl-CoA; enzyme: Methylmalonyl-CoA decarboxylase; found in 1 microbe, among them Escherichia coli; source PathBank
Orotidylic acid => Uridine 5'-monophosphate; enzyme: Orotidine 5'-phosphate decarboxylase; found in 1 microbe, among them Escherichia coli; source PathBank
PS(18:0/18:0) => PE(18:0/18:0); enzyme: Phosphatidylserine decarboxylase proenzyme; found in 1 microbe, among them Escherichia coli; source PathBank
PS(14:0/18:1(9Z)) => PE(14:0/18:1(9Z)); enzyme: Phosphatidylserine decarboxylase proenzyme; found in 1 microbe, among them Escherichia coli; source PathBank
PS(16:1(9Z)/16:1(9Z)) => PE(16:1(9Z)/16:1(9Z)); enzyme: Phosphatidylserine decarboxylase proenzyme; found in 1 microbe, among them Escherichia coli; source PathBank
PS(16:1(9Z)/19:iso) => PE(16:1(9Z)/19:iso); enzyme: Phosphatidylserine decarboxylase proenzyme; found in 1 microbe, among them Escherichia coli; source PathBank
PS(18:1(9Z)/18:1(9Z)) => PE(18:1(9Z)/18:1(9Z)); enzyme: Phosphatidylserine decarboxylase proenzyme; found in 1 microbe, among them Escherichia coli; source PathBank
PS(17:0cycw7c/19:iso) => PE(17:0cycw7c/19:iso); enzyme: Phosphatidylserine decarboxylase proenzyme; found in 1 microbe, among them Escherichia coli; source PathBank
PS(16:0/18:0) => PE(16:0/18:0); enzyme: Phosphatidylserine decarboxylase proenzyme; found in 1 microbe, among them Escherichia coli; source PathBank
PS(16:0/18:1(9Z)) => PE(16:0/18:1(9Z)); enzyme: Phosphatidylserine decarboxylase proenzyme; found in 1 microbe, among them Escherichia coli; source PathBank
PS(16:0/10:0(3-OH)) => PE(16:0/10:0(3-OH)); enzyme: Phosphatidylserine decarboxylase proenzyme; found in 1 microbe, among them Escherichia coli; source PathBank
PS(16:0/12:0(3-OH)) => PE(16:0/12:0(3-OH)); enzyme: Phosphatidylserine decarboxylase proenzyme; found in 1 microbe, among them Escherichia coli; source PathBank
PS(16:1(9Z)/10:0(3-OH)) => PE(16:1(9Z)/10:0(3-OH)); enzyme: Phosphatidylserine decarboxylase proenzyme; found in 1 microbe, among them Escherichia coli; source PathBank
PS(16:1(9Z)/12:0(3-OH)) => PE(16:1(9Z)/12:0(3-OH)); enzyme: Phosphatidylserine decarboxylase proenzyme; found in 1 microbe, among them Escherichia coli; source PathBank
PS(16:1(9Z)/18:0) => PE(16:1(9Z)/18:0); enzyme: Phosphatidylserine decarboxylase proenzyme; found in 1 microbe, among them Escherichia coli; source PathBank
PS(16:1(9Z)/18:1(9Z)) => PE(16:1(9Z)/18:1(9Z)); enzyme: Phosphatidylserine decarboxylase proenzyme; found in 1 microbe, among them Escherichia coli; source PathBank
PS(18:0/14:0) => PE(18:0/14:0); enzyme: Phosphatidylserine decarboxylase proenzyme; found in 1 microbe, among them Escherichia coli; source PathBank
PS(18:0/16:0) => PE(18:0/16:0); enzyme: Phosphatidylserine decarboxylase proenzyme; found in 1 microbe, among them Escherichia coli; source PathBank
PS(18:0/16:1(9Z)) => PE(18:0/16:1(9Z)); enzyme: Phosphatidylserine decarboxylase proenzyme; found in 1 microbe, among them Escherichia coli; source PathBank
PS(18:0/18:1(9Z)) => PE(18:0/18:1(9Z)); enzyme: Phosphatidylserine decarboxylase proenzyme; found in 1 microbe, among them Escherichia coli; source PathBank
PS(18:1(9Z)/10:0(3-OH)) => PE(18:1(9Z)/10:0(3-OH)); enzyme: Phosphatidylserine decarboxylase proenzyme; found in 1 microbe, among them Escherichia coli; source PathBank
PS(18:1(9Z)/14:0) => PE(18:1(9Z)/14:0); enzyme: Phosphatidylserine decarboxylase proenzyme; found in 1 microbe, among them Escherichia coli; source PathBank
PS(18:1(9Z)/16:0) => PE(18:1(9Z)/16:0); enzyme: Phosphatidylserine decarboxylase proenzyme; found in 1 microbe, among them Escherichia coli; source PathBank
PS(18:1(9Z)/16:1(9Z)) => PE(18:1(9Z)/16:1(9Z)); enzyme: Phosphatidylserine decarboxylase proenzyme; found in 1 microbe, among them Escherichia coli; source PathBank
PS(19:iso/10:0) => PE(19:iso/10:0); enzyme: Phosphatidylserine decarboxylase proenzyme; found in 1 microbe, among them Escherichia coli; source PathBank
PS(16:0/19:iso) => PE(16:0/19:iso); enzyme: Phosphatidylserine decarboxylase proenzyme; found in 1 microbe, among them Escherichia coli; source PathBank
PS(18:1(9Z)/12:0(3-OH)) => PE(18:1(9Z)/12:0(3-OH)); enzyme: Phosphatidylserine decarboxylase proenzyme; found in 1 microbe, among them Escherichia coli; source PathBank
PS(19:iso/12:0) => PE(19:iso/12:0); enzyme: Phosphatidylserine decarboxylase proenzyme; found in 1 microbe, among them Escherichia coli; source PathBank
PS(10:0(3-OH)/10:0) => PE(10:0(3-OH)/10:0); enzyme: Phosphatidylserine decarboxylase proenzyme; found in 1 microbe, among them Escherichia coli; source PathBank
PS(10:0/10:0(3-OH)) => PE(10:0/10:0(3-OH)); enzyme: Phosphatidylserine decarboxylase proenzyme; found in 1 microbe, among them Escherichia coli; source PathBank
PS(10:0(3-OH)/12:0(3-OH)) => PE(10:0(3-OH)/12:0(3-OH)); enzyme: Phosphatidylserine decarboxylase proenzyme; found in 1 microbe, among them Escherichia coli; source PathBank
PS(10:0(3-OH)/12:0) => PE(10:0(3-OH)/12:0); enzyme: Phosphatidylserine decarboxylase proenzyme; found in 1 microbe, among them Escherichia coli; source PathBank
PS(10:0/12:0(3-OH)) => PE(10:0/12:0(3-OH)); enzyme: Phosphatidylserine decarboxylase proenzyme; found in 1 microbe, among them Escherichia coli; source PathBank
PS(10:0(3-OH)/15:0cyclo) => PE(10:0(3-OH)/15:0cyclo); enzyme: Phosphatidylserine decarboxylase proenzyme; found in 1 microbe, among them Escherichia coli; source PathBank
PS(10:0(3-OH)/16:0) => PE(10:0(3-OH)/16:0); enzyme: Phosphatidylserine decarboxylase proenzyme; found in 1 microbe, among them Escherichia coli; source PathBank
PS(10:0(3-OH)/16:1(9Z)) => PE(10:0(3-OH)/16:1(9Z)); enzyme: Phosphatidylserine decarboxylase proenzyme; found in 1 microbe, among them Escherichia coli; source PathBank
PS(10:0(3-OH)/19:0cycv8c) => PE(10:0(3-OH)/19:0cycv8c); enzyme: Phosphatidylserine decarboxylase proenzyme; found in 1 microbe, among them Escherichia coli; source PathBank
PS(10:0(3-OH)/19:iso) => PE(10:0(3-OH)/19:iso); enzyme: Phosphatidylserine decarboxylase proenzyme; found in 1 microbe, among them Escherichia coli; source PathBank
PS(12:0(3-OH)/10:0(3-OH)) => PE(12:0(3-OH)/10:0(3-OH)); enzyme: Phosphatidylserine decarboxylase proenzyme; found in 1 microbe, among them Escherichia coli; source PathBank
PS(12:0(3-OH)/10:0) => PE(12:0(3-OH)/10:0); enzyme: Phosphatidylserine decarboxylase proenzyme; found in 1 microbe, among them Escherichia coli; source PathBank
PS(12:0(3-OH)/14:0(3-OH)) => PE(12:0(3-OH)/14:0(3-OH)); enzyme: Phosphatidylserine decarboxylase proenzyme; found in 1 microbe, among them Escherichia coli; source PathBank
PS(12:0(3-OH)/14:0) => PE(12:0(3-OH)/14:0); enzyme: Phosphatidylserine decarboxylase proenzyme; found in 1 microbe, among them Escherichia coli; source PathBank
PS(12:0(3-OH)/15:0) => PE(12:0(3-OH)/15:0); enzyme: Phosphatidylserine decarboxylase proenzyme; found in 1 microbe, among them Escherichia coli; source PathBank
PS(12:0/14:0(3-OH)) => PE(12:0/14:0(3-OH)); enzyme: Phosphatidylserine decarboxylase proenzyme; found in 1 microbe, among them Escherichia coli; source PathBank
PS(12:0(3-OH)/15:0cyclo) => PE(12:0(3-OH)/15:0cyclo); enzyme: Phosphatidylserine decarboxylase proenzyme; found in 1 microbe, among them Escherichia coli; source PathBank
PS(12:0(3-OH)/18:1(9Z)) => PE(12:0(3-OH)/18:1(9Z)); enzyme: Phosphatidylserine decarboxylase proenzyme; found in 1 microbe, among them Escherichia coli; source PathBank
PS(12:0(3-OH)/19:0cycv8c) => PE(12:0(3-OH)/19:0cycv8c); enzyme: Phosphatidylserine decarboxylase proenzyme; found in 1 microbe, among them Escherichia coli; source PathBank
PS(12:0/10:0(3-OH)) => PE(12:0/10:0(3-OH)); enzyme: Phosphatidylserine decarboxylase proenzyme; found in 1 microbe, among them Escherichia coli; source PathBank
PS(12:0(3-OH)/19:iso) => PE(12:0(3-OH)/19:iso); enzyme: Phosphatidylserine decarboxylase proenzyme; found in 1 microbe, among them Escherichia coli; source PathBank
PS(12:0/19:iso) => PE(12:0/19:iso); enzyme: Phosphatidylserine decarboxylase proenzyme; found in 1 microbe, among them Escherichia coli; source PathBank
PS(14:0(3-OH)/12:0(3-OH)) => PE(14:0(3-OH)/12:0(3-OH)); enzyme: Phosphatidylserine decarboxylase proenzyme; found in 1 microbe, among them Escherichia coli; source PathBank
PS(14:0(3-OH)/12:0) => PE(14:0(3-OH)/12:0); enzyme: Phosphatidylserine decarboxylase proenzyme; found in 1 microbe, among them Escherichia coli; source PathBank
PS(14:0/12:0(3-OH)) => PE(14:0/12:0(3-OH)); enzyme: Phosphatidylserine decarboxylase proenzyme; found in 1 microbe, among them Escherichia coli; source PathBank
PS(15:0/10:0(3-OH)) => PE(15:0/10:0(3-OH)); enzyme: Phosphatidylserine decarboxylase proenzyme; found in 1 microbe, among them Escherichia coli; source PathBank
PS(15:0cyclo/10:0(3-OH)) => PE(15:0cyclo/10:0(3-OH)); enzyme: Phosphatidylserine decarboxylase proenzyme; found in 1 microbe, among them Escherichia coli; source PathBank
PS(15:0/12:0(3-OH)) => PE(15:0/12:0(3-OH)); enzyme: Phosphatidylserine decarboxylase proenzyme; found in 1 microbe, among them Escherichia coli; source PathBank
PS(19:iso/16:0) => PE(19:iso/16:0); enzyme: Phosphatidylserine decarboxylase proenzyme; found in 1 microbe, among them Escherichia coli; source PathBank
PS(16:1(9Z)/14:0) => PE(16:1(9Z)/14:0); enzyme: Phosphatidylserine decarboxylase proenzyme; found in 1 microbe, among them Escherichia coli; source PathBank
L-Glutamic acid => 4-(Glutamylamino) butanoate; enzyme: Glutamate decarboxylase alpha; found in 1 microbe, among them Escherichia coli; source PathBank
S-Adenosylmethionine => S-Adenosylmethioninamine; enzyme: S-adenosylmethionine decarboxylase proenzyme; found in 1 microbe, among them Escherichia coli; source PathBank
PS(17:0cycw7c/17:0cycw7c) => PE(17:0cycw7c/17:0cycw7c); enzyme: Phosphatidylserine decarboxylase proenzyme; found in 1 microbe, among them Escherichia coli; source PathBank
PS(19:0cycv8c/14:0) => PE(19:0cycv8c/14:0); enzyme: Phosphatidylserine decarboxylase proenzyme; found in 1 microbe, among them Escherichia coli; source PathBank
PS(19:0cycv8c/16:0) => PE(19:0cycv8c/16:0); enzyme: Phosphatidylserine decarboxylase proenzyme; found in 1 microbe, among them Escherichia coli; source PathBank
PS(17:0cycw7c/19:0cycv8c) => PE(17:0cycw7c/19:0cycv8c); enzyme: Phosphatidylserine decarboxylase proenzyme; found in 1 microbe, among them Escherichia coli; source PathBank
PS(19:0cycv8c/16:1(9Z)) => PE(19:0cycv8c/16:1(9Z)); enzyme: Phosphatidylserine decarboxylase proenzyme; found in 1 microbe, among them Escherichia coli; source PathBank
PS(17:0cycw7c/16:1(9Z)) => PE(17:0cycw7c/16:1(9Z)); enzyme: Phosphatidylserine decarboxylase proenzyme; found in 1 microbe, among them Escherichia coli; source PathBank